NOP56: pathway-derived functional interactions
Reactome functional interaction network. Organism: Homo sapiens.

NOP56 is acted on by [activation, catalysis] EXOSC10, EXOSC5, MTREX, XRN2.
NOP56 is acted on by [activation, same complex, shared input] FCF1, HEATR1, NOL11, NOL6, RPS14, RPS2, RPS6, RPS7, RPS9, RRP36, RRP7A, UTP15, UTP18, UTP4, WDR43, WDR75.
NOP56 is acted on by [activation] BOP1, FTSJ3, NCL, NIP7, NOL12, RBM28, RPS11, RPS13, RPS15A, RPS16, RPS23, RPS24, RPS27, RPS27L, RPS28, RPS3A, RPS5, RPS8, RRP1.
NOP56 is acted on by [catalysis] C1D, EXOSC1, EXOSC2, EXOSC3, EXOSC4, EXOSC6, EXOSC7, EXOSC8, EXOSC9, MPHOSPH6.
NOP56 is functionally linked, without direction, to [same complex] BMS1, DCAF13, DDX47, DDX49, DDX52, DHX37, EMG1, FBL, IMP3, IMP4, KRR1, MPHOSPH10, NOC4L, NOP14, NOP58, PDCD11, PWP2, RCL1, RRP9, SNU13, TBL3, UTP11, UTP14A, UTP20, UTP25, UTP3, UTP6, WDR3, WDR36, WDR46.